SynGO synapse annotation of Rpl30
Organism: Mus musculus
Type: Gene Ontology causal activity model
Rationale: 14/5/2018 Pim rule: NAS_CPLX_1 rationale: Polyribosomes are present in dendritic spines (PMID:12165474, electron microscopy). RL30 is a generally accepted constituent of the ribosome. No functions of RL30 are known independent from the ribosomal complex. Inference to term 'ribosome (GO:0005840)' part_of 'postsynapse (GO:0098794)' is trivial. C_ref CC: PMID:12165474 (dendritic spine head) P_inf CC: SynGO ID #3165 P_inf CC additional: - Distler et al.(2014), PMID:25211037, Table S1, prep:synapse Complex membership: RL30 protein is a fixed member of the 60S ribosomal subunit complex. - Shown in crystal structure (PMID:28138070, see Fig.1, name: el30) - GO annotations to 'structural constituent of ribosome' (ISO and IEA). Experimental description: "In-depth protein profiling of the postsynaptic density from mouse hippocampus using data-independent acquisition proteomics."
Gene products: Rpl30

Annotated activities:
1. activity of Rpl30 [PMID 25211037]
   occurs in: ribosome (part of postsynapse) [PMID 25211037]